Schematic representation of the components of the Hh pathway and the signaling transduction at the primary cilium in mammals
The controversial role of the Hedgehog pathway in normal and malignant hematopoiesis. BG Mar, et al. Leukemia. ;25(11):1665-1673. PMC4310480, F1

Schematic representation of the components of the Hh pathway and the signaling transduction at the primary cilium in mammals. (a) In the absence of the Hh ligand, the receptor Ptch, located at the base of the primary cilium, inhibits the function of Smo by preventing its entry into the cilium, possibly by the production or transport of oxysterols. In this state, the zinc-finger Gli proteins, mainly Gli2 and Gli3, are found in the cytoplasm in a complex with the repressor SuFu, and are degraded at the C-terminal end (GliR). GliR translocates to the nucleus where it inhibits the transcription of Hh target genes. (b) In the presence of the Hh ligand, Hh binding to Ptch causes the complex to internalize and to be degraded; this allows Smo to move into the cilium. Smo trafficking stabilizes and activates the transcription factor Gli (GliA) that is able to move to the nucleus to induce transcription of Hh target genes.
